Cd300lf: innate immunity interactions
Curated in InnateDB. Organism: Mus musculus.

Cd300lf physically associates with Fcer1g (physical association). anti tag coimmunoprecipitation, mononuclear cell, bone marrow, PMID 19561101
Cd300lf physically associates with Grb2 (physical association). anti tag coimmunoprecipitation, pro-b cell, peripheral blood, PMID 19561101
Cd300lf physically associates with Pik3r1 (physical association; Pik3r1 DNA). anti tag coimmunoprecipitation, pro-b cell, peripheral blood, PMID 19561101
Cd300lf physically associates with Ptpn11 (physical association). anti tag coimmunoprecipitation, pro-b cell, peripheral blood, PMID 19561101
Cd300lf physically associates with Ptpn6 (physical association). anti tag coimmunoprecipitation, pro-b cell, peripheral blood, PMID 19561101